ITPR3 (inositol 1,4,5-trisphosphate receptor, type 3)
Signalling relations curated in SPIKE. Organism: Homo sapiens.

Member of: ITPRs (family)
Interacts with: ALK (Y2H) [PMID 17145710]; GRB2 (Y2H) [PMID 17145710]